Possible Homo sapiens genes, matched automatically to the figure's text: MAG, LINGO1, RHOA

Caption: Dual MAG receptor model. MAG is envisioned as interacting independently with gangliosides (GD1a or GT1b, MAG-binding determinant highlighted) and with NgR’s (NgR1 or NgR2). In each pathway, MAG engagement results in transmembrane signals. For example, NgR1 interacts with transmembrane signaling molecules p75NTR and Lingo-1 to transduce a signal that results in RhoA activation and inhibition of axon outgrowth. Gangliosides may signal via some of the same components, or via yet underfined components as shown, to activate RhoA, modulate axon and node of Ranvier structures, and stabilize axons. Additional modulating factors (cAMP, calcium, PKC) and potential pathway crosstalk are not shown (see []). Reproduced with permission [].
Paper: Brain gangliosides in axon-myelin stability and axon regeneration. Ronald L. Schnaar. FEBS Lett. ;584(9):1741-1747. PMC2856809, F3
Pathway figure: Dual MAG receptor model
